DMAC1 (Homo sapiens): relations recorded in Comparative Toxicogenomics Database
Pathway Commons computed the links between genes from records about chemicals. Many just mean that two genes share a chemical or a treatment in the cited papers.

DMAC1 has its state changed by AQP7 [PMID 11972053, 32406909]; AQP9 [PMID 11972053, 19341753, 32406909]; AS3MT [PMID 28537708, 32406909]; CTSL [PMID 23968587, 32406909]; GSTO1 [PMID 16930657, 32406909]; PNP [PMID 12928150, 19248796, 32406909]; SLCO1B1 [PMID 16479312, 32406909].
DMAC1 is affected by Lactic Acid [PMID 30851411]; Resveratrol [PMID 23557933]; acrylamide [PMID 32763439]; all-trans-retinoic acid [PMID 23724009]; arsenite(3-) [PMID 32406909]; butanal [PMID 26079696]; cadmium atom [PMID 35301059]; carbamazepine [PMID 25979313]; cobalt dichloride [PMID 19320972]; cyclosporin A [PMID 25270620, 25562108]; doxorubicin [PMID 29803840]; ethyl methanesulfonate [PMID 23649840]; methyl methanesulfonate [PMID 23649840]; methylmercury chloride [PMID 28001369]; methylparaben [PMID 31745603]; pentanal [PMID 26079696]; sodium arsenite [PMID 28595984, 34032870]; sunitinib [PMID 31533062]; tris(2-butoxyethyl) phosphate [PMID 29024780]; urethane [PMID 28818685]; valproic acid [PMID 25979313, 29154799]; venlafaxine hydrochloride [PMID 16341940].
DMAC1 is in a complex with G3BP1.